Ortholog: 1-acylglycerol-3-phosphate O-acyltransferase
KEGG ortholog K22831
Symbol: LOA1
EC: 2.3.1.51

Reactions catalysed
- Phosphatidate + CoA <=> 1-Acyl-sn-glycerol 3-phosphate + Acyl-CoA (R02241)

Pathways
- Glycerolipid metabolism (map00561)
- Glycerophospholipid metabolism (map00564)
- Metabolic pathways (map01100)
- Biosynthesis of secondary metabolites (map01110)

Modules
- Triacylglycerol biosynthesis (M00089)

Functional classification
- Enzymes > 2. Transferases > 2.3  Acyltransferases > 2.3.1  Transferring groups other than aminoacyl groups > 2.3.1.51  1-acylglycerol-3-phosphate O-acyltransferase

Genes in model organisms
- Saccharomyces cerevisiae (budding yeast): LOA1
- Schizosaccharomyces pombe (fission yeast): vps66

Cross-references
- GO: 0003841

References
- Ayciriex S et al. YPR139c/LOA1 encodes a novel lysophosphatidic acid acyltransferase associated with lipid droplets and involved in TAG homeostasis. Mol Biol Cell 23:233-46 (2012) doi:10.1091/mbc.E11-07-0650
